Relations of Homo sapiens C2CD4D-AS1 in Comparative Toxicogenomics Database, through Pathway Commons

C2CD4D-AS1 is affected by 17beta-estradiol [PMID 31614463]; N,N-diethyl-m-toluamide [PMID 28991164]; benzo[a]pyrene [PMID 27901495]; fipronil [PMID 28991164]; sunitinib [PMID 31533062].